Organism: Serratia sp. (strain FS14)

Member: Aminotransferase PigE, gene pigE, UniProt A0A0J9X1Q5, EC 2.6.1.-
  Cofactors: pyridoxal 5'-phosphate
  Function: Involved in the biosynthesis of 2-methyl-3-n-amyl-pyrrole (MAP), one of the terminal products involved in the biosynthesis of the red antibiotic prodigiosin (Pig). Catalyzes the transamination to the aldehyde group of 3-acetyloctanal, resulting in an aminoketone, which spontaneously cyclizes to yield the dihydro form of MAP (H2MAP).
  Evidence for the pathway: curator inference

Pathway: prodigiosin biosynthesis (antibiotic biosynthesis) in Serratia sp. (strain FS14).
